# salicylate:CoA ligase (AMP-forming)
KEGG reaction R12641

## Equation
(Salicyl)adenylate + CoA <=> AMP + 2-Hydroxybenzoyl-CoA

## Compounds
  CoA (C00010, C21H36N7O16P3S)
  AMP (C00020, C10H14N5O7P)
  2-Hydroxybenzoyl-CoA (C20394, C28H40N7O18P3S)
  (Salicyl)adenylate (C22233, C17H18N5O9P)

## Enzymes
  salicylate---CoA ligase (EC 6.2.1.65)

## Comment
  the second step of two-step reaction (see R12642, R12640+R12641)

## Cross-references
  RHEA: 51791
